MNXR110505: pyrrole-2-carbonyl-[peptidyl-carrier protein]:[peptidyl-carrier protein] (pyrrole-2-carbonyl)transferase

Reaction: Peptidyl-carrier protein (MNXM162583) [side 1] + Pyrrole-2-carbonyl-[pcp] (MNXM7724) [side 2] = Peptidyl-carrier protein (MNXM162583) [side 2] + Pyrrole-2-carbonyl-[pcp] (MNXM7724) [side 1]
Mass and charge balanced. Transport between compartments.

The same reaction in each source database:
- KEGG R06748#2 (pyrrole-2-carbonyl-[peptidyl-carrier protein]:[peptidyl-carrier protein] (pyrrole-2-carbonyl)transferase): Pyrrole-2-carbonyl-[pcp] [inside] + Peptidyl-carrier protein [outside] <=> Pyrrole-2-carbonyl-[pcp] [outside] + Peptidyl-carrier protein [inside]
